Tumorigenic bacteria in colorectal cancer: mechanisms and treatments
Tumorigenic bacteria in colorectal cancer: mechanisms and treatments. Sha Li, et al. Cancer Biol Med. 2022 Feb 15;19(2):147-162. PMC8832957, F2

Carcinogenic mechanism of specific intestinal bacteria. (A) Intestinal F. nucleatum may be at least partially of oral origin. F. nucleatum rarely settles in the intestine, but accumulates in large amounts in the intestine by binding to Gal-GalNAc, which significantly increases when CRC occurs. (B) (1) By binding to E-cadherin, F. nucleatum activates Wnt/β-catenin signaling and leads to overexpression of c-Myc and CCND1. This binding process is regulated by ANXA1. (2) F. nucleatum binds to TLR4 and activates the NF-κB pathway, thereby enhancing the expression of miR-21, and inhibiting the RAS signal terminator, RASA1. F. nucleatum induces expression of multiple pro-inflammatory cytokines by activating the NF-κB pathway. (3) F. nucleatum binds to the inhibitory receptors, TIGIT and CEACAM1, of T cells and NK cells and protects F. nucleatum and tumor cells from being killed by immune cells. (4) F. nucleatum promotes the proliferation and migration of macrophages/monocytes and increases the ratio of MDSCs. (5) F. nucleatum inhibits macrophage apoptosis by activating PI3K and ERK pathways. (C) B. fragilis mediates Stat3, E-cadherin/B-catenin, NF-κB, and p38 MAPK/AP-1 signaling pathways to induce translation of c-Myc, IL-8, and MCP-1. B. fragilis inhibits apoptosis by activating the p38 MAPK/COX2/ PGE2 /cIAP2 pathway triggered by SMO/ROS production. (D) Salmonella secretes 2 toxic factors, AvrA and TT. AvrA stabilizes β-catenin and IκBα by inhibiting ubiquitination, which in turn up-regulates their downstream target genes, c-Myc and CCND1. TT induces DNA single-strand and double-strand breaks (DSBs). (E) E. faecalis upregulates expression of COX2 and 4 HNE in macrophages, which could invade and integrate with DNA in adjacent cells. (F) The pks + E. coli induces CRC via producing a genotoxin called colibactin, which causes severe DNA damage. (G) After processing on the NRPS-PKS assembly line, precolibactin composed of colibactin and prodrug motif is transported into the periplasm by ClbM and deacylated by ClbP in the periplasm to become mature colibactin. It is then transported into the host cell via an unknown mechanism. In addition, bacterial cells degrade colibactin through the self-protection protein, ClbS, to protect their own DNA from damage. (H) Several structurally characterized colibactins bind to host DNA by cyclopropane. (I) Intracellularly accumulated SQSTM1 caused by pks+E. coli bind to and inhibit the histone H2A ubiquitin enzyme, RNF168, thus inhibiting the recruitment of RAD51 to DSBs sites. (J) By interacting with TLR2 and TLR4, P. anaerobius upregulates reactive oxygen species and SREBF2, thereby promoting cholesterol synthesis and cell proliferation.

Possible Homo sapiens genes, matched automatically to the figure's text: CA1, TLR2, TLR4, ADO, MT-CO2, MAX, CUL1, RNF168, RAD51
